MCM7 (SGD:S000000406)
GO-CAM causal activity model. Organism: Saccharomyces cerevisiae S288C.

Annotated activities:
- MCM7 has ATP binding [direct assay: PMID 12480933]
- MCM7 has DNA replication origin binding [direct assay: PMID 9288745]
- MCM7 has MCM complex binding [direct assay: PMID 26912723]
- MCM7 has chromatin binding [direct assay: PMID 9288745]
- MCM7 acts in pre-replicative complex assembly involved in nuclear cell cycle DNA replication [direct assay: PMID 16824194]
- MCM7 acts in silent mating-type cassette heterochromatin formation [mutant phenotype: PMID 19064704]
- MCM7 acts in double-strand break repair via break-induced replication [mutant phenotype: PMID 20516198]
- MCM7 acts in DNA strand elongation involved in DNA replication [mutant phenotype: PMID 10834843]
- MCM7 acts in DNA replication [direct assay: PMID 13679365]
- MCM7 acts in DNA replication initiation [genetic interaction: PMID 10783164]
- MCM7 acts in subtelomeric heterochromatin formation [mutant phenotype: PMID 19064704]
- MCM7 acts in nuclear DNA replication [mutant phenotype: PMID 2044962]
- MCM7 has single-stranded DNA helicase activity [direct assay: PMID 15723534]
- MCM7 has zinc ion binding [automatically integrated combinatorial: PMID 30358795]
Other statements:
- MCM7 (contributes to 3'-5' DNA helicase activity) [direct assay: PMID 13679365]
- MCM7 (contributes to DNA helicase activity) [direct assay: PMID 15723534]
- MCM7 (contributes to four-way junction helicase activity) [direct assay: PMID 13679365]
- MCM7 (contributes to single-stranded DNA binding) [mutant phenotype: PMID 17895243]
- MCM7 (contributes to single-stranded DNA helicase activity) [direct assay: PMID 18657510]
- MCM7 (located in cytoplasm) [direct assay: PMID 10704410]
- MCM7 (located in nucleus) [direct assay: PMID 10704410]
- MCM7 (part of CMG complex) [direct assay: PMID 26524492]
- MCM7 (part of DNA replication preinitiation complex) [direct assay: PMID 9554851]
- MCM7 (part of MCM complex) [direct assay: PMID 12480933]
- MCM7 (part of MCM core complex) [direct assay: PMID 13679365]
- MCM7 (part of nuclear pre-replicative complex) [direct assay: PMID 16824194]